Pathway figure: Molecular organization of CGRP and its functional receptor
Paper: Calcitonin Gene-Related Peptide (CGRP): Biology, Signaling, Pathophysiological Roles, and Therapeutic Applications. María Jesús Ramírez-Expósito, et al. Int J Mol Sci. 2026 Jun;27(11). PMC13256775, F1

Caption: Molecular organization of CGRP and its functional receptor. CGRP is a 37-amino acid neuropeptide whose biological activity requires two critical post-translational modifications: an intramolecular disulfide bond between cysteine residues at positions 2 and 7, forming a six-amino acid N-terminal ring, and amidation of the C-terminal phenylalanine. The canonical CGRP receptor is a heterotrimeric complex composed of the calcitonin receptor-like receptor (CLR, a seven-transmembrane domain protein belonging to class B1 GPCRs), receptor activity-modifying protein 1 (RAMP1, a single-pass transmembrane protein), and the receptor component protein (RCP, an intracellular peripheral membrane protein essential for Gs coupling). RAMP1 is indispensable for CLR trafficking to the plasma membrane and confers selectivity for CGRP over other calcitonin family peptides. CGRP binding follows a two-domain model: the peptide C-terminus initially engages the CLR extracellular domain, while the N-terminal ring penetrates the transmembrane core, contacting extracellular loops and transmembrane helices. This interaction stabilizes an active receptor conformation that promotes Gs coupling and activation, the main downstream signaling pathway
